Oxygen (part 6 of 15)
Homo sapiens, Comparative Toxicogenomics Database, MeSH D010100

- HIF1A protein affects the reaction [Oxygen deficiency results in increased expression of PGK1 mRNA] (PMID 23958427)
- HIF1A protein affects the reaction [Oxygen deficiency results in increased expression of PLIN2 protein] (PMID 34648812)
- HIF1A protein affects the reaction [Oxygen deficiency results in increased expression of SENP1 protein] (PMID 31953908)
- HIF1A protein affects the reaction [Oxygen deficiency results in increased expression of SLC2A1 protein] (PMID 17442736)
- HIF1A protein affects the reaction [Oxygen deficiency results in increased expression of SLC2A3 protein] (PMID 17442736)
- HIF1A protein affects the reaction [Oxygen deficiency results in increased expression of SREBF1 protein] (PMID 34648812)
- HIF1A protein affects the reaction [Oxygen deficiency results in increased expression of TRPC1 protein] (PMID 30831131)
- HIF1A protein affects the reaction [Oxygen deficiency results in increased expression of TRPC6 protein] (PMID 30831131)
- HIF1A protein affects the reaction [Oxygen deficiency results in increased expression of VWF protein] (PMID 31953908)
- HIF1A protein alternative form inhibits the reaction [Oxygen deficiency results in increased expression of LDHA mRNA] (PMID 11739637)
- HIF1A protein alternative form inhibits the reaction [Oxygen deficiency results in increased expression of SERPINH1 mRNA] (PMID 11739637)
- HIF1A protein alternative form inhibits the reaction [Oxygen deficiency results in increased expression of VEGFA mRNA] (PMID 11739637)
- HIF1A protein promotes the reaction [Oxygen deficiency results in decreased expression of MMP2 mRNA] (PMID 22340517)
- HIF1A protein promotes the reaction [Oxygen deficiency results in increased expression of IGFBP3 mRNA] (PMID 20042640)
- HIF1A protein promotes the reaction [Oxygen deficiency results in increased expression of LAMC2 mRNA] (PMID 30381462)
- HIF1A protein promotes the reaction [Oxygen deficiency results in increased expression of NDRG1 mRNA] (PMID 15341671)
- HIF1A protein promotes the reaction [Oxygen deficiency results in increased expression of NDRG1 protein] (PMID 15341671)
- HIF1A protein promotes the reaction [[Oxygen deficiency results in increased expression of PTGES protein] which results in increased chemical synthesis of Dinoprostone] (PMID 20042640)
- HIF1A protein promotes the reaction [Oxygen deficiency results in increased expression of PTGS2 mRNA] (PMID 20042640)
- HIF1A protein promotes the reaction [Oxygen deficiency results in increased expression of SNAI1 protein] (PMID 22340517)
- HIF1A protein promotes the reaction [Oxygen deficiency results in increased expression of STC2 mRNA] (PMID 18394600)
- HIF1A protein promotes the reaction [Oxygen deficiency results in increased expression of VEGFA mRNA] (PMID 20524035)
- HIF1A protein promotes the reaction [Oxygen deficiency results in increased expression of VEGFA protein] (PMID 20524035)
- HIF1A protein promotes the reaction [TNF protein results in decreased metabolism of Oxygen] (PMID 19744167)
- Ionomycin promotes the reaction [Oxygen deficiency results in increased activity of HIF1A protein] (PMID 20554536)
- KC7F2 compound inhibits the reaction [Oxygen deficiency results in increased expression of HIF1A protein] (PMID 26974319)
- KDR protein affects the reaction [Oxygen deficiency results in increased expression of HIF1A protein] (PMID 23144690)
- L-4F peptide inhibits the reaction [Oxygen deficiency results in increased expression of HIF1A protein] (PMID 22537771)
- linderalactone inhibits the reaction [Oxygen deficiency results in increased expression of HIF1A protein] (PMID 32173479)
- Luteolin inhibits the reaction [Oxygen deficiency results in increased activity of HIF1A protein] (PMID 19958256)
- Luteolin promotes the reaction [Oxygen deficiency results in increased expression of HIF1A protein] (PMID 20153296)
- Mercuric Chloride inhibits the reaction [Oxygen deficiency results in increased activity of HIF1A protein] (PMID 11090055)
- Minocycline inhibits the reaction [Oxygen deficiency results in increased stability of HIF1A protein] (PMID 24292262)
- Mustard Gas inhibits the reaction [Oxygen deficiency results in increased expression of and results in increased stability of HIF1A protein] (PMID 26082309)
- mycothiazole inhibits the reaction [Oxygen deficiency results in increased expression of and affects the localization of HIF1A protein] (PMID 20637638)
- N-ethoxymethyl-3-amino-1,2,4-benzotriazine-1,4-dioxide inhibits the reaction [Oxygen deficiency results in increased expression of HIF1A protein] (PMID 20530905)
- NFE2L2 protein inhibits the reaction [sodium arsenite inhibits the reaction [Oxygen deficiency results in increased expression of HIF1A protein]] (PMID 27286880)
- NFE2L2 protein promotes the reaction [sodium arsenite inhibits the reaction [Oxygen deficiency results in increased expression of HIF1A protein]] (PMID 27286880)
- nickel sulfate promotes the reaction [Oxygen deficiency results in increased expression of HIF1A protein] (PMID 23568779)
- Niclosamide inhibits the reaction [Oxygen deficiency results in increased expression of HIF1A protein] (PMID 36318118)
- Nitroprusside inhibits the reaction [Oxygen deficiency results in increased expression of HIF1A protein] (PMID 11286986)
- NOX4 protein promotes the reaction [Oxygen deficiency results in increased expression of and results in increased activity of HIF1A protein] (PMID 27286880)
- NOX4 protein promotes the reaction [sodium arsenite inhibits the reaction [Oxygen deficiency results in increased expression of and results in increased activity of HIF1A protein]] (PMID 27286880)
- [Oxygen co-treated with Glucose] inhibits the reaction [[Oxygen deficiency co-treated with Glucose deficiency] results in increased expression of HIF1A protein] (PMID 28400208)
- [Oxygen deficiency co-treated with Arsenic Trioxide] results in increased expression of HIF1A protein (PMID 19825857)
- [Oxygen deficiency co-treated with benzyloxycarbonylleucyl-leucyl-leucine aldehyde] affects the expression of HIF1A protein (PMID 29630948)
- [Oxygen deficiency co-treated with Cycloheximide] affects the expression of HIF1A protein (PMID 29630948)
- [Oxygen deficiency co-treated with Glucose deficiency] results in increased expression of HIF1A protein (PMID 28400208)
- [Oxygen deficiency co-treated with sodium arsenite] results in decreased expression of HIF1A mRNA (PMID 27286880)
- [Oxygen deficiency co-treated with sodium arsenite] results in increased stability of HIF1A protein (PMID 27286880)
- [Oxygen deficiency co-treated with Tetrachlorodibenzodioxin] results in decreased stability of HIF1A protein (PMID 18072750)
- Oxygen deficiency inhibits the reaction [Cisplatin results in decreased expression of HIF1A protein] (PMID 29690507)
- Oxygen deficiency inhibits the reaction [Sirolimus inhibits the reaction [sodium arsenite results in increased expression of HIF1A protein]] (PMID 27286880)
- Oxygen deficiency inhibits the reaction [sodium arsenite results in increased expression of HIF1A mRNA] (PMID 27286880)
- Oxygen deficiency promotes the reaction [HIF1A protein binds to HMMR-AS1 promoter] (PMID 35179300)
- Oxygen deficiency promotes the reaction [HIF1A protein binds to LDHA promoter] (PMID 23880069)
- Oxygen deficiency promotes the reaction [HIF1A protein binds to NMBR promoter] (PMID 24349381)
- Oxygen deficiency promotes the reaction [[HIF1A protein binds to NMBR promoter] which results in increased expression of NMBR mRNA] (PMID 24349381)
- Oxygen deficiency promotes the reaction [HIF1A protein binds to NOD2 promoter] (PMID 23880069)
- Oxygen deficiency promotes the reaction [HIF1A protein binds to P4HA1 promoter] (PMID 23880069)
- Oxygen deficiency promotes the reaction [HIF1A protein binds to SORL1 promoter] (PMID 23486467)
- Oxygen deficiency promotes the reaction [HIF1A protein binds to TP53 protein mutant form] (PMID 30381462)
- Oxygen deficiency promotes the reaction [HIF1A protein binds to VEGFA promoter] (PMID 19695866)
- Oxygen deficiency promotes the reaction [HIF1A protein results in increased expression of PFKFB4 mRNA] (PMID 16025159)
- Oxygen deficiency promotes the reaction [Ketoglutaric Acids results in increased expression of HIF1A protein] (PMID 36318118)
- Oxygen deficiency promotes the reaction [Lipopolysaccharides results in increased expression of HIF1A protein] (PMID 22087807)
- Oxygen deficiency promotes the reaction [SIRT1 protein binds to HIF1A protein] (PMID 22245592)
- Oxygen deficiency promotes the reaction [sodium arsenite results in increased expression of and results in increased stability of HIF1A protein] (PMID 27286880)
- Oxygen deficiency results in increased expression of and affects the localization of HIF1A protein (PMID 20423107, 20637638, 29685624)
- Oxygen deficiency results in increased expression of and results in increased activity of HIF1A protein (PMID 12054621, 20554536, 26282490)
- Oxygen deficiency results in increased expression of and results in increased localization of and results in increased activity of HIF1A protein (PMID 19808899)
- Oxygen deficiency results in increased expression of and results in increased secretion of HIF1A protein (PMID 22652775)
- Oxygen deficiency results in increased expression of and results in increased stability of HIF1A protein (PMID 26082309)
- [Oxygen deficiency results in increased expression of HIF1A protein] which results in increased expression of SORL1 protein (PMID 23486467)
- Oxygen deficiency results in increased stability of and results in increased expression of HIF1A protein (PMID 24236059)
- Oxygen inhibits the reaction [Oxygen deficiency results in increased expression of HIF1A protein] (PMID 22363556)
- Oxygen inhibits the reaction [Oxygen deficiency results in increased stability of HIF1A protein] (PMID 11641398)
- [Paclitaxel co-treated with FV-429 compound co-treated with Deferoxamine] promotes the reaction [Oxygen deficiency results in increased expression of HIF1A protein] (PMID 34648812)
- [Paclitaxel co-treated with FV-429 compound] inhibits the reaction [Oxygen deficiency results in increased expression of HIF1A mRNA] (PMID 34648812)
- [Paclitaxel co-treated with FV-429 compound] inhibits the reaction [Oxygen deficiency results in increased expression of HIF1A protein] (PMID 34648812)
- Particulate Matter inhibits the reaction [[Oxygen deficiency co-treated with Glucose deficiency] results in increased expression of HIF1A protein] (PMID 28400208)
- peoniflorin inhibits the reaction [[cobaltous chloride results in decreased abundance of Oxygen] which results in increased expression of HIF1A mRNA] (PMID 22269387)
- peoniflorin inhibits the reaction [[cobaltous chloride results in decreased abundance of Oxygen] which results in increased expression of HIF1A protein] (PMID 22269387)
- peptide 5F inhibits the reaction [Oxygen deficiency results in increased expression of HIF1A protein] (PMID 22537771)
- Phytochemicals inhibits the reaction [Oxygen deficiency results in increased expression of HIF1A mRNA] (PMID 26054451)
- PIK3R1 protein promotes the reaction [Oxygen deficiency results in increased expression of HIF1A mRNA] (PMID 19640849)
- PIK3R1 protein promotes the reaction [Oxygen deficiency results in increased expression of HIF1A protein] (PMID 19640849)
- [Polyphenols co-treated with Oxygen deficiency] promotes the reaction [VHL protein results in increased degradation of HIF1A protein] (PMID 22279137)
- [Polyphenols co-treated with Oxygen deficiency] results in decreased stability of HIF1A protein (PMID 22279137)
- Polyphenols inhibits the reaction [Oxygen deficiency results in increased expression of HIF1A protein] (PMID 22279137)
- [Polyphenols inhibits the reaction [Oxygen deficiency results in increased expression of HIF1A protein]] which results in decreased expression of VEGFA (PMID 22279137)
- PRKCD protein promotes the reaction [Oxygen deficiency results in increased expression of HIF1A mRNA] (PMID 11424089)
- [Propolis co-treated with Oxygen deficiency] promotes the reaction [VHL protein results in increased degradation of HIF1A protein] (PMID 22279137)
- [Propolis co-treated with Oxygen deficiency] results in decreased stability of HIF1A protein (PMID 22279137)
- Propolis inhibits the reaction [Oxygen deficiency results in increased expression of HIF1A protein] (PMID 22279137)
- [Propolis inhibits the reaction [Oxygen deficiency results in increased expression of HIF1A protein]] which results in decreased expression of VEGFA (PMID 22279137)
- PTEN protein inhibits the reaction [Oxygen deficiency results in increased activity of HIF1A protein] (PMID 19808899)
- PTEN protein inhibits the reaction [Oxygen deficiency results in increased expression of HIF1A mRNA] (PMID 19808899)
- PTGES protein promotes the reaction [Oxygen deficiency results in increased expression of HIF1A mRNA] (PMID 20042640)
- PTGES protein promotes the reaction [Oxygen deficiency results in increased expression of HIF1A protein] (PMID 20042640)
- Quercetin inhibits the reaction [Oxygen deficiency results in increased expression of HIF1A mRNA] (PMID 11424089)
- Quercetin promotes the reaction [Oxygen deficiency results in increased expression of HIF1A protein] (PMID 20153296)
- Quinolones inhibits the reaction [Mustard Gas inhibits the reaction [Oxygen deficiency results in increased stability of HIF1A protein]] (PMID 26082309)
- Quinolones promotes the reaction [Oxygen deficiency results in increased expression of HIF1A protein] (PMID 26082309)
- Resveratrol inhibits the reaction [benzyloxycarbonylleucyl-leucyl-leucine aldehyde promotes the reaction [Oxygen deficiency results in increased expression of HIF1A protein]] (PMID 24975222)
- Resveratrol inhibits the reaction [Oxygen deficiency affects the localization of HIF1A protein] (PMID 25297617)
- Resveratrol inhibits the reaction [Oxygen deficiency results in increased expression of HIF1A protein] (PMID 18674879, 20153296, 24975222)
- ROCK1 protein affects the reaction [Oxygen deficiency results in increased expression of HIF1A protein] (PMID 30831131)
- ROCK2 protein affects the reaction [Oxygen deficiency results in increased expression of HIF1A protein] (PMID 30831131)
- Rosiglitazone inhibits the reaction [Oxygen deficiency results in increased expression of HIF1A mRNA] (PMID 21926265)
- Rotenone inhibits the reaction [Oxygen deficiency results in decreased degradation of HIF1A protein] (PMID 12376345)
- Rotenone inhibits the reaction [Oxygen deficiency results in increased activity of HIF1A protein] (PMID 19091749, 19542490)
- Rotenone inhibits the reaction [Oxygen deficiency results in increased expression of HIF1A protein] (PMID 12062197, 19091749, 23144690)
- SB 203580 inhibits the reaction [Oxygen deficiency results in increased expression of HIF1A protein] (PMID 13679210)
- SENP1 protein affects the reaction [Oxygen deficiency results in increased expression of HIF1A protein] (PMID 31953908)
- shikonin inhibits the reaction [Oxygen deficiency results in increased expression of HIF1A protein] (PMID 28684144)
- Sirolimus inhibits the reaction [Oxygen deficiency results in increased expression of HIF1A mRNA] (PMID 19640849)
- Sirolimus inhibits the reaction [Oxygen deficiency results in increased expression of HIF1A protein] (PMID 17968710, 28574600)
- SIRT1 protein affects the reaction [Oxygen deficiency results in increased expression of HIF1A protein] (PMID 22245592)
- sodium arsenite inhibits the reaction [Cycloheximide inhibits the reaction [Oxygen deficiency results in increased expression of HIF1A protein]] (PMID 27286880)
- sodium arsenite inhibits the reaction [Oxygen deficiency results in increased expression of and results in increased activity of HIF1A protein] (PMID 27286880)
- ST6GAL1 protein inhibits the reaction [Oxygen deficiency results in decreased expression of HIF1A mRNA] (PMID 29475939)
- ST6GAL1 protein promotes the reaction [Oxygen deficiency results in increased expression of HIF1A protein] (PMID 29475939)
- Tetradecanoylphorbol Acetate inhibits the reaction [Oxygen deficiency results in increased expression of HIF1A mRNA] (PMID 11424089)
- [Thymidine co-treated with TYMP co-treated with Oxygen deficiency] results in increased expression of HIF1A protein (PMID 15841086)
- TP53 protein affects the reaction [Cisplatin inhibits the reaction [Oxygen deficiency results in increased expression of HIF1A protein]] (PMID 29690507)
- VEGFA protein affects the reaction [Oxygen deficiency results in increased expression of HIF1A protein] (PMID 23144690)
- Vehicle Emissions inhibits the reaction [[Oxygen deficiency co-treated with Glucose deficiency] results in increased expression of HIF1A protein] (PMID 28400208)
- vosaroxin inhibits the reaction [Oxygen deficiency affects the localization of HIF1A protein] (PMID 29800573)
- Wortmannin inhibits the reaction [Oxygen deficiency results in increased expression of HIF1A mRNA] (PMID 11424089, 19640849)
- Wortmannin inhibits the reaction [Oxygen deficiency results in increased expression of HIF1A protein] (PMID 20153296)
- zinc chloride inhibits the reaction [Oxygen deficiency results in increased activity of HIF1A protein] (PMID 11090055)
- zinc chloride inhibits the reaction [Oxygen deficiency results in increased expression of HIF1A protein] (PMID 19714248)
- Oxygen deficiency promotes the reaction [HIF3A protein binds to KDM3A promoter] (PMID 34826399)
- 1-cyclopropyl-4-(4-((5-methyl-3-(3-(4-(trifluoromethoxy)phenyl)-1,2,4-oxadiazol-5-yl)-1H-pyrazol-1-yl)methyl)pyridin-2-yl)piperazine inhibits the reaction [Oxygen deficiency results in increased expression of HILPDA mRNA] (PMID 24403227)
- zinc chloride inhibits the reaction [Oxygen deficiency results in decreased expression of HIPK2 protein] (PMID 19714248)
- bruceine D affects the reaction [Oxygen deficiency affects the expression of HK2 protein] (PMID 34900531)
- Oxygen deficiency results in increased expression of and results in increased secretion of HMGB1 protein (PMID 28294475)
- [Oxygen deficiency results in increased secretion of HMGB1 protein] which results in increased expression of ICAM1 protein (PMID 28294475)
- [Oxygen deficiency results in increased secretion of HMGB1 protein] which results in increased expression of VCAM1 protein (PMID 28294475)
- tanshinone II A sodium sulfonate inhibits the reaction [Oxygen deficiency results in increased expression of and results in increased secretion of HMGB1 protein] (PMID 28294475)
- tanshinone II A sodium sulfonate inhibits the reaction [Oxygen deficiency results in increased expression of HMGB1 mRNA] (PMID 28294475)
- tanshinone II A sodium sulfonate inhibits the reaction [[Oxygen deficiency results in increased secretion of HMGB1 protein] which results in increased expression of ICAM1 protein] (PMID 28294475)
- tanshinone II A sodium sulfonate inhibits the reaction [[Oxygen deficiency results in increased secretion of HMGB1 protein] which results in increased expression of VCAM1 protein] (PMID 28294475)
- 1,10-phenanthroline inhibits the reaction [Oxygen results in increased expression of HMOX1 mRNA] (PMID 9747510)
- 3,5-bis(2-fluorobenzylidene)piperidin-4-one inhibits the reaction [Oxygen deficiency results in increased expression of HMOX1 mRNA] (PMID 23452621)
- Acetylcysteine promotes the reaction [Oxygen results in increased expression of HMOX1 mRNA] (PMID 9747510)
- Curcumin inhibits the reaction [Oxygen deficiency results in increased expression of HMOX1 mRNA] (PMID 23452621)
- Cycloheximide inhibits the reaction [Oxygen results in increased expression of HMOX1 mRNA] (PMID 9747510)
- Dactinomycin inhibits the reaction [Oxygen results in increased expression of HMOX1 mRNA] (PMID 9747510)
- Deferoxamine inhibits the reaction [Oxygen results in increased expression of HMOX1 mRNA] (PMID 9747510)
- Diazoxide inhibits the reaction [Oxygen deficiency results in decreased expression of HMOX1 mRNA] (PMID 25371888)
- Diazoxide inhibits the reaction [Oxygen deficiency results in decreased expression of HMOX1 protein] (PMID 25371888)
- Genistein inhibits the reaction [Oxygen deficiency results in increased expression of HMOX1 mRNA] (PMID 23452621)
- GSK3235025 inhibits the reaction [Oxygen deficiency results in decreased expression of HMOX1 protein] (PMID 31885778)
- HMOX1 mutant form inhibits the reaction [cobaltiprotoporphyrin inhibits the reaction [IL1B protein inhibits the reaction [Oxygen deficiency results in increased expression of SOX9 protein]]] (PMID 23406266)
- HMOX1 mutant form inhibits the reaction [cobaltiprotoporphyrin inhibits the reaction [[Oxygen deficiency co-treated with IL1B protein] results in increased expression of TNF protein]] (PMID 23406266)
- [Oxygen co-treated with Glucose] promotes the reaction [Vehicle Emissions promotes the reaction [[Oxygen deficiency co-treated with Glucose deficiency] results in increased expression of HMOX1 protein]] (PMID 28400208)
- [Oxygen deficiency co-treated with Glucose deficiency] results in increased expression of HMOX1 protein (PMID 28400208)
- Oxygen deficiency inhibits the reaction [sodium arsenite results in increased expression of HMOX1 protein] (PMID 27286880)
- Particulate Matter promotes the reaction [[Oxygen deficiency co-treated with Glucose deficiency] results in increased expression of HMOX1 protein] (PMID 28400208)
- Plant Extracts inhibits the reaction [Oxygen deficiency results in increased expression of HMOX1 mRNA] (PMID 23452621)
- POR protein inhibits the reaction [Oxygen deficiency affects the localization of HMOX1 protein] (PMID 22545110)
- Resveratrol inhibits the reaction [Oxygen deficiency results in increased expression of HMOX1 mRNA] (PMID 23452621)
- Vehicle Emissions promotes the reaction [[Oxygen deficiency co-treated with Glucose deficiency] results in increased expression of HMOX1 protein] (PMID 28400208)
- HNF1A gene mutant form results in decreased susceptibility to Oxygen deficiency (PMID 21994956)
- heclin inhibits the reaction [LINC01588 mRNA inhibits the reaction [Oxygen deficiency results in decreased expression of HNRNPL protein]] (PMID 35258167)
- HNRNPL promotes the reaction [LINC01588 mRNA inhibits the reaction [Oxygen deficiency results in decreased expression of WWP2 protein]] (PMID 35258167)
- HNRNPL promotes the reaction [LINC01588 mRNA inhibits the reaction [Oxygen deficiency results in increased expression of SEPTIN4 protein]] (PMID 35258167)
- HNRNPL promotes the reaction [LINC01588 mRNA inhibits the reaction [Oxygen deficiency results in increased secretion of IL6 protein]] (PMID 35258167)
- HNRNPL promotes the reaction [LINC01588 mRNA inhibits the reaction [Oxygen deficiency results in increased secretion of TNF protein]] (PMID 35258167)
- LINC01588 mRNA inhibits the reaction [Oxygen deficiency results in decreased expression of HNRNPL protein] (PMID 35258167)
- Oxygen deficiency inhibits the reaction [HRAS protein promotes the reaction [[sodium bichromate results in increased abundance of chromium hexavalent ion] which results in increased abundance of Hydroxyl Radical]] (PMID 14971653)
- [Cimetidine binds to and results in decreased activity of HRH2 protein] results in decreased susceptibility to [Histamine co-treated with [Oxygen deficiency co-treated with Oxygen]] (PMID 22926047)
- 2-(4-morpholinyl)-8-phenyl-4H-1-benzopyran-4-one inhibits the reaction [Oxygen deficiency results in increased expression of HSF1 mRNA] (PMID 11424089)
- bisindolylmaleimide II inhibits the reaction [Oxygen deficiency results in increased expression of HSF1 mRNA] (PMID 11424089)
- PRKCD protein promotes the reaction [Oxygen deficiency results in increased expression of HSF1 mRNA] (PMID 11424089)
- Quercetin inhibits the reaction [Oxygen deficiency results in increased expression of HSF1 mRNA] (PMID 11424089)
- Wortmannin inhibits the reaction [Oxygen deficiency results in increased expression of HSF1 mRNA] (PMID 11424089)
- [Oxygen deficiency co-treated with Catechin] results in increased expression of HSPA1A mRNA (PMID 35883890)
- Oxygen deficiency inhibits the reaction [darinaparsin results in increased expression of HSPA1A mRNA] (PMID 22535156)
- Oxygen deficiency inhibits the reaction [Deoxyglucose results in increased expression of HSPA5 protein] (PMID 20593179)
- iroxanadine promotes the reaction [Oxygen affects the expression of HSPB1 protein] (PMID 15583868)
- Quercetin inhibits the reaction [iroxanadine promotes the reaction [Oxygen affects the expression of HSPB1 protein]] (PMID 15583868)
- iroxanadine promotes the reaction [Oxygen affects the expression of HSPD1 protein] (PMID 15583868)
- Quercetin inhibits the reaction [iroxanadine promotes the reaction [Oxygen affects the expression of HSPD1 protein]] (PMID 15583868)
- deguelin inhibits the reaction [Oxygen deficiency results in increased expression of ICAM1 mRNA] (PMID 22745725)
- deguelin inhibits the reaction [Oxygen deficiency results in increased expression of ICAM1 protein] (PMID 22745725)
- 3,5-bis(2-fluorobenzylidene)piperidin-4-one inhibits the reaction [Oxygen deficiency results in increased expression of IFNA1 mRNA] (PMID 23452621)
- Curcumin inhibits the reaction [Oxygen deficiency results in increased expression of IFNA1 mRNA] (PMID 23452621)
- Genistein inhibits the reaction [Oxygen deficiency results in increased expression of IFNA1 mRNA] (PMID 23452621)
- Plant Extracts inhibits the reaction [Oxygen deficiency results in increased expression of IFNA1 mRNA] (PMID 23452621)
- Resveratrol inhibits the reaction [Oxygen deficiency results in increased expression of IFNA1 mRNA] (PMID 23452621)
- 3,5-bis(2-fluorobenzylidene)piperidin-4-one inhibits the reaction [Oxygen deficiency results in increased expression of IFNG mRNA] (PMID 23452621)
- Curcumin inhibits the reaction [Oxygen deficiency results in increased expression of IFNG mRNA] (PMID 23452621)
- Genistein inhibits the reaction [Oxygen deficiency results in increased expression of IFNG mRNA] (PMID 23452621)
- Plant Extracts inhibits the reaction [Oxygen deficiency results in increased expression of IFNG mRNA] (PMID 23452621)
- Resveratrol inhibits the reaction [Oxygen deficiency results in increased expression of IFNG mRNA] (PMID 23452621)
- 3,5-bis(2-fluorobenzylidene)piperidin-4-one inhibits the reaction [Oxygen deficiency results in increased expression of IKBKB mRNA] (PMID 23452621)
- Curcumin inhibits the reaction [Oxygen deficiency results in increased expression of IKBKB mRNA] (PMID 23452621)
- Genistein inhibits the reaction [Oxygen deficiency results in increased expression of IKBKB mRNA] (PMID 23452621)
- Plant Extracts inhibits the reaction [Oxygen deficiency results in increased expression of IKBKB mRNA] (PMID 23452621)
- Resveratrol inhibits the reaction [Oxygen deficiency results in increased expression of IKBKB mRNA] (PMID 23452621)
- 3,5-bis(2-fluorobenzylidene)piperidin-4-one inhibits the reaction [Oxygen deficiency results in increased expression of IKBKG mRNA] (PMID 23452621)
- Curcumin inhibits the reaction [Oxygen deficiency results in increased expression of IKBKG mRNA] (PMID 23452621)
- Plant Extracts inhibits the reaction [Oxygen deficiency results in increased expression of IKBKG mRNA] (PMID 23452621)
- Resveratrol inhibits the reaction [Oxygen deficiency results in increased expression of IKBKG mRNA] (PMID 23452621)
- 3,5-bis(2-fluorobenzylidene)piperidin-4-one inhibits the reaction [Oxygen deficiency results in increased expression of IL10 mRNA] (PMID 23452621)
- Curcumin inhibits the reaction [Oxygen deficiency results in increased expression of IL10 mRNA] (PMID 23452621)
- deguelin inhibits the reaction [Oxygen deficiency results in increased expression of IL10 mRNA] (PMID 22745725)
- Folic Acid inhibits the reaction [Oxygen deficiency results in decreased expression of IL10 mRNA] (PMID 26974319)
- Folic Acid inhibits the reaction [Oxygen deficiency results in decreased secretion of IL10 protein] (PMID 26974319)
- Genistein inhibits the reaction [Oxygen deficiency results in increased expression of IL10 mRNA] (PMID 23452621)
- Plant Extracts inhibits the reaction [Oxygen deficiency results in increased expression of IL10 mRNA] (PMID 23452621)
- Resveratrol inhibits the reaction [Oxygen deficiency results in increased expression of IL10 mRNA] (PMID 23452621)
- Oxygen deficiency promotes the reaction [darinaparsin results in increased expression of IL11 mRNA] (PMID 22535156)
- 3,5-bis(2-fluorobenzylidene)piperidin-4-one inhibits the reaction [Oxygen deficiency results in increased expression of IL12A mRNA] (PMID 23452621)
